A lipid-related gene of Macaca mulatta (LIPID MAPS Proteome Database).

Similarity: Belongs to the G-protein coupled receptor 1 family.
KEGG pathways: Inflammatory mediator regulation of TRP channels; Neuroactive ligand-receptor interaction
GO function: prostaglandin E receptor activity (ISS)
GO process: adenylate cyclase-modulating G-protein coupled receptor signaling pathway (ISS); cellular response to mechanical stimulus (IEA); negative regulation of cytokine secretion (IEA); negative regulation of eosinophil extravasation (ISS); negative regulation of inflammatory response (ISS); negative regulation of integrin activation (ISS); positive regulation of cytokine secretion (IEA); positive regulation of inflammatory response (IEA); regulation of ossification (IEA); regulation of stress fiber assembly (IEA); response to lipopolysaccharide (IEA); T-helper cell differentiation (IEA)
GO component: integral component of membrane (IEA)
Domains: G protein-coupled receptor, rhodopsin-like; GPCR, rhodopsin-like, 7TM; Prostaglandin DP receptor; Prostanoid EP4 receptor; Prostanoid receptor

Name of this entry: PTGER4, prostaglandin E receptor 4 (subtype EP4) (Macaca mulatta).